# ENDOG
Organism: Homo sapiens
Identifier: Q14249
Protein name: Endonuclease G, mitochondrial

Regulation collected from pathway and interaction resources:
BID (BH3-interacting domain death agonist) acts on ENDOG [Macrophage; PMID 11452314, 11753562]
BAK1 (Bcl-2 homologous antagonist/killer) activates ENDOG [SPIKE; PMID 12232790]
BAX (Apoptosis regulator BAX) activates ENDOG [SPIKE; PMID 12232790]
BIRC2 (Baculoviral IAP repeat-containing protein 2) activates ENDOG [SIGNOR; PMID 25139236]
GSK3B (Glycogen synthase kinase-3 beta) acts on ENDOG [PhosphoSite, REACH, Sparser; PMID 33473107]
Phosphorylation at Thr128 by GSK3B [PhosphoSite, REACH, Sparser; PMID 33473107]
Phosphorylation at Ser288 by GSK3B [PhosphoSite, REACH, Sparser; PMID 33473107]

Intercellular roles and location: intracellular